ASB13: pathway-derived functional interactions
Reactome functional interaction network. Organism: Homo sapiens.

ASB13 is acted on by [catalysis] COPS2, COPS3, COPS4, COPS5, COPS6, COPS7A, COPS7B, COPS8, GPS1.
ASB13 is functionally linked, without direction, to [same complex, shared input] CAND1, CCDC22, COMMD1, DCUN1D1, NEDD8, UBE2F.
ASB13 is functionally linked, without direction, to [same complex] CUL5, ELOB, ELOC, RNF7.